A lipid-related gene of Macaca mulatta (LIPID MAPS Proteome Database).

This is ACAT2, acetyl-CoA acetyltransferase 2 (Macaca mulatta).